HOMER2: innate immunity interactions
Curated in InnateDB. Organism: Homo sapiens.

APP physically associates with HOMER2 (physical association). protein array, PMID 21832049